Possible Homo sapiens genes, matched automatically to the figure's text: STAT3, LRG1, RUNX3, PPARA, ELK1, RPE, NOX4, HIF1A

Caption: Tissue-dependent roles and mechanisms of LRG1 in fibrosis. Schematic overview of LRG1-mediated pathways regulating fibrosis across multiple tissues. LRG1 exhibits both pro-fibrotic and anti-fibrotic roles, depending on the tissue and cellular context. Its pro-fibrotic effects have been demonstrated in the eye, lung, kidney, joint, skin, liver, and tumor, primarily mediated through the TGF-β/Smad2/3 signaling pathway. Conversely, anti-fibrotic effects of LRG1 have been observed in the heart, liver, and kidney. Created with BioRender.com
Paper: The critical role of LRG1 in pathological fibrosis. Tianxiang Yang, et al. J Mol Med (Berl). 2025 Oct 10;103(11-12). PMC12675565, F3
Pathway figure: Tissue-dependent roles and mechanisms of LRG1 in fibrosis
